Phenylboronic acid
KEGG compound C16200
Also called: Benzeneboronic acid

Properties
* Formula: C6H7BO2
* Exact mass: 122.0539
* Mol weight: 121.93

Reactions
* Phenylboronic acid + Oxygen <=> Phenol + Boric acid (R07697, EC 1.14.-.-)

Pathways
* Aminobenzoate degradation (map00627)
* Microbial metabolism in diverse environments (map01120)

Cross-references
* CAS: 98-80-6
* PubChem: 47205508
* PDB-CCD: PBC[PDBj]
* NIKKAJI: J119.652I
